Cobalamin regulon
Deinococcus radiodurans R1, RegPrecise 3

Biological process: Cobalamin biosynthesis
Effector: Adenosylcobalamin
Regulator family: RF00174
Regulog: Cobalamin - Deinococcus-Thermus
Regulator type: RNA regulatory element
Size: 10 genes in 2 operons
Method: comparative genomics reconstruction; positions are relative to the first gene's start codon

Regulated operons:
Operon btuF-btuR-cbiA-cbiB-cobD-cbiP
  Element: GGGGAAGCCCGGTGA... at -100 (score 13.8)
  btuF (DRB0007): Vitamin B12 ABC transporter, B12-binding component BtuF
  btuR (DRB0008): Cob(I)alamin adenosyltransferase (EC 2.5.1.17)
  cbiA (DRB0009): Cobyrinic acid a,c-diamide synthase
  cbiB (DRB0010): Adenosylcobinamide-phosphate synthase (EC 6.3.1.10)
  cobD (DRB0011): L-threonine 3-O-phosphate decarboxylase (EC 4.1.1.81)
  cbiP (DRB0012): Cobyric acid synthase
Operon btuF-btuC-btuD-COG3411
  Element: GGGAAAGTCCGGTTT... at -84 (score 17.6)
  btuF (DR2588): Vitamin B12 ABC transporter, B12-binding component BtuF
  btuC (DR2589): Vitamin B12 ABC transporter, permease component
  btuD (DR2590): Vitamin B12 ABC transporter, ATP-binding component
  COG3411 (DR2591): Thioredoxin domain protein
